Possible Homo sapiens genes, matched automatically to the figure's text: FZD4, NMUR1, LPAR3, LGR6, MRGPRX3, MRGPRX4, GPR151, OXER1, GPRC6A, MRGPRX1, VN1R17P, GPR166P, GRM1, GRM2, GRM3, GRM4, GRM5, GRM6, GRM7, GRM8, CASR, GABBR1, GABBR2, GPR156, GPR158, GPR179, GPRC5A, GPRC5B, GPRC5C, GPRC5D, HSPG2, PLCE1, PLCZ1, PLCB1, PLCB2, PLCB3, PLCB4, PLCD1, PLCD3, PLCD4, PLCG1, PLCG2, PRRT2, PRKCA, PRKCB, PRKCD, PRKCE, PRKCG, PRKCH, PRKCI, PRKCQ, PRKCZ, PRKD3, ATP8A2, PRKAR1A, PRKAR1B, PRKAR2A, PRKAR2B, PRKACA, PRKACB, PRKACG, IGKV2D-19, MTG1, RHO, RHOD, RHOA, RHOB, RHOC, CAMP

Caption: G proteins-mediated GPCR canonical signaling pathway. The canonical signaling pathway of GPCR mediated by G proteins involves a conformational change of G proteins and subsequent release of GDP upon activation by agonists. This event facilitates the rapid binding of GTP to G proteins, resulting in the dissociation of Gα subunits from both the receptor and Gβγ subunits. Active Gα subunits further activate various intracellular signaling pathways, including the adenylyl cyclase pathway and changes in intracellular Ca2+ concentration, leading to diverse cellular biological effects
Paper: G protein-coupled receptors in prostate cancer: research progress and therapeutic targets. Wei Xiong, et al. Front Cell Dev Biol. 2025 Nov 19;13(NA). PMC12672496, F1
Pathway figure: G proteins-mediated GPCR canonical signaling pathway
